Organism: Arabidopsis thaliana
Source: GreenCells
Tissue: root

Markers from single-cell data (lncRNA) (10):
- EL0097
- ATHA_LNC000566
- STRG.11353
- STRG.5933
- STRG.10968
- ATHA_LNC000143
- STRG.10384
- STRG.6642
- STRG.20123
- STRG.14212

Cell type: Vaculature tissue, root
